RIN2 (Ras and Rab interactor 2)
Signalling relations curated in SPIKE. Organism: Homo sapiens.

- Interacts with: TRAF6 (IP) [PMID 17353931]; CNOT8 (IP) [PMID 17353931]; EGFR [PMID 16273093]; ERBB2 [PMID 16273093]